Schematic picture of the type I interferon production and different nucleic acid sensors
Interferon pathway in SLE: one key to unlocking the mystery of the disease. Lars Rönnblom, et al. Lupus Sci Med. 2019;6(1):e000270. PMC6703304, Figure 3

Schematic picture of the type I interferon production and different nucleic acid sensors. cGAMP, cyclic GMP-AMP; cGAS, cyclic GMP-AMP synthase; DAI, DNA-dependent activator of IFN-regulatory factors; DDX41, DEAD-box helicase 41; DNA-PKcs, DNA-dependent protein kinase; ER, endoplasmatic reticulum; FCGRIIA, Fc-gamma receptor II A; IC, immune complex; IFI16, gamma-interferon-inducible protein 16; IRAK, interleukin-1 receptor–associated kinase; IRF, interferon regulatory factor; MAVS, mitochondrial antiviral-signalling protein; MDA5, melanoma differentiation–associated protein 5; MyD88, myeloid differentiation primary response 88; NET, neutrophil extracellular traps; RIG-I, retinoic acid–inducible gene I; STING, stimulator of interferon genes; TLR, Toll-like receptor; TRAF6, TNF receptor–associated factors; TREX1, three prime repair exonuclease 1.

Text mining of the figure suggests these Homo sapiens genes: MAVS, CGAS, TLR7, TLR9, MYD88, IRF3, IRF7, IRAK4, TRAF6, IRF8, IFI16, DDX41, IRF5, AN, TREX1
